RGS22
Organism: Homo sapiens
Identifier: Q8NE09
Protein name: Regulator of G protein signaling 22

Regulation collected from pathway and interaction resources:
1. ESR1 (Estrogen receptor) regulates transcription of RGS22 [HTRIdb; PMID 18414489]

Intercellular roles and location: intracellular